Pathway figure: A diagrammatic outline of the Calvin–Benson–Basshan (CBB) cycle and photorespiration pathway in plants in response to elevated CO2 with abiotic factors
Paper: Response and adaptation of photosynthesis, respiration, and antioxidant systems to elevated CO2 with environmental stress in plants. Zhenzhu Xu, et al. Front Plant Sci. 2015;6:701. PMC4564695, F1

Caption: A diagrammatic outline of the Calvin–Benson–Basshan (CBB) cycle and photorespiration pathway in plants in response to elevated CO2 with abiotic factors. Rubisco has two sites of carboxylation and oxygenation. Elevated CO2 (eCO2) may promote carboxylation, but repress oxygenation under ample environmental conditions, such as well-watering, whereas extreme abiotic stress, such as heat and drought, may repress carboxylation but promote oxygenation (; ). An energy consumption trade-off between the key cycles may occur, possibly modified by the CO2 level, in which photorespiration may be promoted to quench reactive oxygen species (ROS), related to glutamine synthetase (GS2) to recycle ammonia, diminishing photo-oxidation and photo-inhibition (dotted orange line ellipse; ; ). A low Gly:Ser ratio provides evidence that photorespiration is repressed in eCO2 (). Water use efficiency (WUE) and nitrogen use efficiency (NUE), despite the N dilution, should be enhanced by elevated CO2, by decreasing stomatal conductance and investing relatively more N into the Rubisco protein (). The photorespiration process is compartmentalized into the chloroplast (red line ellipse), peroxisome (dotted green line bent rectangle), and mitochondrion (dotted green line ellipse). The green plus and red minus signs denote the stimulation and suppression via rising CO2, respectively (mainly referring to ; ; ; ; ; ; ).
